Causal activity model. Organism: Mus musculus.

1. ubiquitin protein ligase activity, enabled by Lonrf2 [direct assay: PMID 37474791]
   occurs in: neuron [PMID 37474791]

2. activity of Lonrf2 [mutant phenotype: PMID 37474791]
   is causally upstream of or within spinal cord motor neuron differentiation [mutant phenotype: PMID 37474791]

3. activity of Lonrf2 [mutant phenotype: PMID 37474791]
   is causally upstream of or within step 4 (neuromuscular process) [mutant phenotype: PMID 37474791]

4. neuromuscular process
   occurs in: cerebellum [PMID 37474791]

5. activity of Lonrf2 [mutant phenotype: PMID 37474791]
   is causally upstream of or within step 6 (negative regulation of neuron apoptotic process) [mutant phenotype: PMID 37474791]

6. negative regulation of neuron apoptotic process
   occurs in: motor neuron [PMID 37474791]

7. activity of Lonrf2 [mutant phenotype: PMID 37474791]
   is causally upstream of or within step 8 (neuron projection development) [mutant phenotype: PMID 37474791]

8. neuron projection development
   occurs in: motor neuron [PMID 37474791]

9. activity of Lonrf2 [mutant phenotype: PMID 37474791]
   is causally upstream of or within step 10 (protein metabolic process) [mutant phenotype: PMID 37474791]

10. protein metabolic process
   occurs in: motor neuron [PMID 37474791]

11. activity of Lonrf2 [sequence alignment: PMID 37474791]
   is causally upstream of or within protein ubiquitination [sequence alignment: PMID 37474791]

12. activity of Lonrf2 [sequence alignment: PMID 37474791]
   is causally upstream of or within response to sodium arsenite [sequence alignment: PMID 37474791]

13. activity of Lonrf2 [mutant phenotype: PMID 37474791]
   is causally upstream of or within motor behavior [mutant phenotype: PMID 37474791]

14. activity of Lonrf2 [mutant phenotype: PMID 37474791]
   is causally upstream of or within protein quality control for misfolded or incompletely synthesized proteins [mutant phenotype: PMID 37474791]

15. activity of Lonrf2 [mutant phenotype: PMID 37474791]
   is causally upstream of or within neuron apoptotic process [mutant phenotype: PMID 37474791]

16. ribonucleoprotein complex binding, enabled by Lonrf2 [direct assay: PMID 37474791]

17. protein binding, enabled by Lonrf2 [physical interaction: PMID 37474791]

18. protein binding, enabled by Tardbp [physical interaction: PMID 37474791]

19. misfolded protein binding, enabled by Lonrf2 [direct assay: PMID 37474791]
Other statements:
- Lonrf2
- misfolded protein binding
- protein binding
- ribonucleoprotein complex binding

Gene products: Lonrf2, Tardbp

Model: Lonrf2, Tardbp mouse PMID:37474791